pantothenate synthetase (Pantothenate synthetase, panC, UniProt P31663)

Organism: Escherichia coli K-12
EC: 6.3.2.1
Copies in the complex: 2

Reactions catalysed:
β-Alanine + Adenosine triphosphate + (R)-pantoate => Adenosine monophosphate + Pyrophosphate + Hydrogen Ion + Pantothenic acid
β-Alanine + Adenosine triphosphate => Adenosine monophosphate + Pyrophosphate + Hydrogen Ion

Function:
Involved in catalytic activity. Catalyzes the condensation of pantoate with beta-alanine in an ATP-dependent reaction via a pantoyl-adenylate intermediate.